Chlorpheniramine
organism not stated, Comparative Toxicogenomics Database, MeSH D002744

Chlorpheniramine results in decreased activity of protein:
- HRH1 (PMID 8870037)

Interactions in context:
- Chlorpheniramine binds to and results in decreased activity of HRH1 protein (PMID 10071518, 11134603, 12244568)
